OTOGL: pathway-derived functional interactions
Reactome functional interaction network. Organism: Homo sapiens.

OTOGL acts on [activation] CASK, CDH23, CIB2, CLIC5, EPB41L1, EPB41L3, EPS8, EPS8L2, ESPN, ESPNL, EZR, FSCN2, GRXCR1, GRXCR2, GSN, LHFPL5, MPP1, MSN, MYH9, MYO15A, MYO1C, MYO3A, MYO3B, MYO7A, PCDH15, PJVK, PLS1, RDX, RIPOR2, SPTAN1, SPTBN1, TMC1, TMC2, TMIE, TPRN, TRIOBP, TWF1, TWF2, USH1C, USH1G, WHRN, XIRP2.
OTOGL is functionally linked, without direction, to [same complex] OTOG, STRC.